Type: synthetic organic, approved drug

Targets:
- COX-1 [PTGS1] (inhibitor, inhibition; pIC50 6.2; human; PMID 18667313)
- COX-2 [PTGS2] (inhibitor, inhibition; pIC50 5.6; human; PMID 18667313)

Ligand: suprofen